Reaction: UDP-D-galactose + D-Glucose <-> alpha-Lactose + UDP (SABIO-RK)

Bos taurus: lactose synthase (EC 2.4.1.22), B4GALT1 (P08037). Source: A kinetic comparison of partially purified rat liver Golgi and rat serum galactosyltransferases (PMID 6426461).
  UDP-D-galactose + D-Glucose => alpha-Lactose + UDP; tissue milk; activated by Mn2+, alpha-Lactalbumin; rate law Michaelis-Menten; pH 7.5, 37 °C; concentration(alpha-Lactalbumin) 1 mg/ml, Km(UDP-D-galactose) 6e-05 M, concentration(D-Glucose) 0.02 M, concentration(UDP-D-galactose) 0 to 0.001 M, concentration(Mn2+) 0.01 M
  D-Glucose + UDP-D-galactose => UDP + alpha-Lactose; tissue milk; activated by Mn2+, alpha-Lactalbumin; rate law Michaelis-Menten; pH 7.5, 37 °C; concentration(Mn2+) 0.01 M, Km(D-Glucose) 0.002 M, concentration(alpha-Lactalbumin) 1 mg/ml, concentration(D-Glucose) 0 to 0.02 M, concentration(UDP-D-galactose) 0.001 M
  D-Glucose + UDP-D-galactose => alpha-Lactose + UDP; tissue milk; activated by alpha-Lactalbumin, Mn2+; rate law Michaelis-Menten; pH 7.5, 37 °C; concentration(UDP-D-galactose) 0.001 M, Km(alpha-Lactalbumin) 1.153e-05 M, concentration(alpha-Lactalbumin) 0 to 2 mg/ml, concentration(Mn2+) 0.01 M, concentration(D-Glucose) 0.02 M
Rattus norvegicus: lactose synthase (EC 2.4.1.22), B4galt1 (P80225). Source: A kinetic comparison of partially purified rat liver Golgi and rat serum galactosyltransferases (PMID 6426461).
  D-Glucose + UDP-D-galactose => alpha-Lactose + UDP; tissue liver; activated by Mn2+, alpha-Lactalbumin; rate law Michaelis-Menten; pH 7.5, 37 °C; Vmax 2.8e-06 katal g^-1, concentration(Mn2+) 0.01 M, Km(UDP-D-galactose) 2.3e-05 M, concentration(D-Glucose) 0.02 M, concentration(alpha-Lactalbumin) 1 mg/ml, concentration(UDP-D-galactose) 0 to 0.001 M
  D-Glucose + UDP-D-galactose => alpha-Lactose + UDP; tissue serum; activated by Mn2+, alpha-Lactalbumin; rate law Michaelis-Menten; pH 7.5, 37 °C; Km(UDP-D-galactose) 9e-06 M, concentration(alpha-Lactalbumin) 1 mg/ml, concentration(Mn2+) 0.01 M, concentration(D-Glucose) 0.02 M, concentration(UDP-D-galactose) 0 to 0.001 M, Vmax 6.717e-07 katal g^-1
  D-Glucose + UDP-D-galactose => UDP + alpha-Lactose; tissue liver; activated by alpha-Lactalbumin, Mn2+; rate law Michaelis-Menten; pH 7.5, 37 °C; Km(D-Glucose) 0.0023 M, concentration(D-Glucose) 0 to 0.02 M, concentration(Mn2+) 0.01 M, Vmax 2.8e-06 katal g^-1, concentration(alpha-Lactalbumin) 1 mg/ml, concentration(UDP-D-galactose) 0.001 M
  D-Glucose + UDP-D-galactose => alpha-Lactose + UDP; tissue serum; activated by Mn2+, alpha-Lactalbumin; rate law Michaelis-Menten; pH 7.5, 37 °C; Vmax 6.717e-07 katal g^-1, concentration(Mn2+) 0.01 M, concentration(UDP-D-galactose) 0.001 M, Km(D-Glucose) 0.0018 M, concentration(alpha-Lactalbumin) 1 mg/ml, concentration(D-Glucose) 0 to 0.02 M
  UDP-D-galactose + D-Glucose => UDP + alpha-Lactose; tissue liver; activated by alpha-Lactalbumin, Mn2+; rate law Michaelis-Menten; pH 7.5, 37 °C; Km(alpha-Lactalbumin) 6.93e-06 M, concentration(D-Glucose) 0.02 M, concentration(UDP-D-galactose) 0.001 M, concentration(Mn2+) 0.01 M, concentration(alpha-Lactalbumin) 0 to 2 mg/ml, Vmax 2.8e-06 katal g^-1
  UDP-D-galactose + D-Glucose => alpha-Lactose + UDP; tissue serum; activated by alpha-Lactalbumin, Mn2+; rate law Michaelis-Menten; pH 7.5, 37 °C; concentration(Mn2+) 0.01 M, concentration(UDP-D-galactose) 0.001 M, Km(alpha-Lactalbumin) 5.85e-06 M, concentration(D-Glucose) 0.02 M, Vmax 6.717e-07 katal g^-1, concentration(alpha-Lactalbumin) 0 to 2 mg/ml